Organism: Xanthomonas oryzae pv. oryzicola (strain BLS256)

Member: D-mannonate dehydratase, gene XOC_4468, UniProt G7TAD9, EC 4.2.1.8
  D-mannonate = 2-dehydro-3-deoxy-D-gluconate + H2O [RHEA:20097] PMID:24697546
  Cofactors: Mg(2+)

Pathway: pentose and glucuronate interconversion (carbohydrate metabolism) in Xanthomonas oryzae pv. oryzicola (strain BLS256).
